# meiosis inhibitor protein 1
KEGG ortholog K25318
Symbol: MEI1

Diseases:
- Recurrent hydatidiform moles (H00289)

Functional classification:
- KEGG Orthology (KO) > Brite Hierarchies > Protein families: genetic information processing > Chromosome and associated proteins
- Chromosome and associated proteins > Eukaryotic type > Meiosis-specific proteins > DSB formation-related proteins

Genes in model organisms:
- Homo sapiens (human): MEI1
- Mus musculus (house mouse): Mei1
- Arabidopsis thaliana (thale cress): PRD1
- Rattus norvegicus (rat): Mei1
- Danio rerio (zebrafish): mei1
- Oryza sativa japonica (Japanese rice): 4335538

References:
- Sato H et al. Polymorphic alleles of the human MEI1 gene are associated with human azoospermia by meiotic arrest. J Hum Genet 51:533-540 (2006) PMID:16683055
